Caption: Model of MutS during MMR initiation. Schematic illustrating conformational changes and nucleotide ligation states associated with MutS binding DNA (far left), searching homoduplex DNA, identifying mismatches (centre) and becoming a mismatch recognition activated sliding clamp (far right). The suggested occupancy of the two nucleotide-binding sites is indicated above MutS (D=ADP and T=ATP). We expect both nucleotide-binding sites are occupied at the nucleotide concentrations in our experiments as well as those found in vivo. Therefore, we indicate the ADP:ATP ligation state of MutS as the most significant intermediate on the signalling pathway. It remains possible that an ADP:empty configuration, although not probable in vivo, could be competent to convert to the sliding clamp. Finally, the final nucleotide exchange during sliding clamp activation is unresolved in our experiment (grey shading).
Paper: Large conformational changes in MutS during DNA scanning, mismatch recognition and repair signalling. Ruoyi Qiu, et al. EMBO J. 2012 May 30;31(11):2528-2540. PMC3365432, F8
Pathway figure: Model of MutS during MMR initiation
